EC 3.4.24.48: ruberlysin (BRENDA)
Reaction: Cleavage of His10-/-Leu, Ala14-/-Leu, Tyr16-/-Leu and Gly23-/-Phe bonds in the B chain of insulin; His-/-Pro, Pro-/-Phe, and Trp-/-Ser of angiotensin I; and Gly-/-Phe of Met enkephalin
Class: Hydrolases > Acting on peptide bonds (peptidases) > Metalloendopeptidases
Synonyms: Crotalus ruber metalloendopeptidase II, Hemorrhagic toxin II, HT-2, red rattlesnake metalloendopeptidase

Protein:
- Crotalus ruber ruber [Tu 2004]
- red rattlesnake; Crotalus ruber ruber [Takeya 1990, Mori 1987]

Substrates and products:
- exhibits proteolytic, hemorrhatic and myonecrotic activity; Crotalus ruber ruber [Mori 1987]
- (Met)enkephalin + H2O -> ? (cleavage at Gly3-Phe4); Crotalus ruber ruber [Tu 2004]
- angiotensin + H2O -> ? (cleavage at Pro7-Phe8 and His6-Pro7); Crotalus ruber ruber [Tu 2004]
- angiotensin I + H2O -> ? (i.e. Asp-Arg-Val-Tyr-Ile-His-Pro-Phe-His-Leu, cleaved at His-Pro and Pro-Phe); Crotalus ruber ruber [Mori 1987]
- casein + H2O -> ?; Crotalus ruber ruber [Mori 1987, Tu 2004]
- Dimethylcasein + H2O -> ?; Crotalus ruber ruber [Mori 1987, Tu 2004]
- Fibrin + H2O -> ?; Crotalus ruber ruber [Mori 1987]
- Fibrinogen + H2O -> ? (Aalpha chain, not beta or gamma chain); Crotalus ruber ruber [Mori 1987]
- Fibrinogen + H2O -> ? (hydrolysis of Aalpha and Bbeta chains, whereas the gamma chain is resistant to hydrolysis); Crotalus ruber ruber [Tu 2004]
- hide powder azure + H2O -> ?; Crotalus ruber ruber [Mori 1987, Tu 2004]
- luteinizing hormone releasing hormone + H2O -> ? (cleavage at Gly6-Leu7 and Trp3-Ser4); Crotalus ruber ruber [Tu 2004]
- Luteinizing hormone-releasing hormone + H2O -> ? (cleavage sites: Trp3-Ser4, Gly6-Leu7); Crotalus ruber ruber [Mori 1987]
- Met-enkephalin + H2O -> Tyr-Gly-Gly + Phe-Met (i.e. Tyr-Gly-Gly-Phe-Met, cleavage site: Gly3-Phe4); Crotalus ruber ruber [Mori 1987]
- oxidized insulin B chain + H2O -> ?; Crotalus ruber ruber [Tu 2004]
- Oxidized insulin B-chain + H2O -> Hydrolyzed insulin B-chain (cleavage sites: His10-Leu11, Ala14-Leu15, Tyr16-Leu17, Gly23-Phe24); Crotalus ruber ruber [Mori 1987]

Metals and ions:
- less than 0.3 mol Mg2+/mol enzyme and less than 0.9 mol K+/mol enzyme; Crotalus ruber ruber [Mori 1987]
- Ca2+ (1.1 mol of calcium per mol of protein); Crotalus ruber ruber [Tu 2004]
- Ca2+ (metalloproteinase, contains 1.1 mol Ca2+/mol enzyme); Crotalus ruber ruber [Mori 1987]
- Na+ (metalloproteinase, contains 10.3 mol Na+/mol enzyme); Crotalus ruber ruber [Mori 1987]
- Zn2+ (1.1 mol of zinc per mol of protein); Crotalus ruber ruber [Tu 2004]
- Zn2+ (metalloproteinase, contains 1.1 mol Zn2+/mol enzyme); Crotalus ruber ruber [Mori 1987]

Inhibitors (-):
- no inhibition by benzamidine, tosyl-L-Phe chloromethyl ketone, soybean or egg white trypsin inhibitor or PCMB; Crotalus ruber ruber [Mori 1987]
- not inhibited by benzamidine; Crotalus ruber ruber [Tu 2004]
- 1,10-phenanthroline; Crotalus ruber ruber [Mori 1987]
- EDTA; Crotalus ruber ruber [Mori 1987, Tu 2004]

Source tissue:
- venom; Crotalus ruber ruber [Takeya 1990, Mori 1987, Tu 2004]

Subunits:
- x * 24000, Crotalus ruber ruber, isozyme HT-2, SDS-PAGE; Crotalus ruber ruber [Takeya 1990]
- x * 25000, Crotalus ruber ruber, isozyme HT-2, SDS-PAGE; Crotalus ruber ruber [Mori 1987]

Molecular weight:
- amino acid composition of isozyme HT-2; Crotalus ruber ruber [Takeya 1990, Mori 1987]
- amino acid sequence (81% identity of toxin HT-2 and Crotalus atrox toxin Ht-d); Crotalus ruber ruber [Takeya 1990]
- 24000 Da (x * 24000, Crotalus ruber ruber, isozyme HT-2, SDS-PAGE); Crotalus ruber ruber [Takeya 1990]
- 25000 Da; Crotalus ruber ruber [Tu 2004]
- 25000 Da (x * 25000, Crotalus ruber ruber, isozyme HT-2, SDS-PAGE); Crotalus ruber ruber [Mori 1987]

pH optimum:
- pI: 5.2; Crotalus ruber ruber [Mori 1987]

Temperature optimum:
- 37 °C (assay at); Crotalus ruber ruber [Takeya 1990]

Purification:
- by gel filtration and ion-exchange chromatography; Crotalus ruber ruber [Tu 2004]
- from lyophilized crude venom; Crotalus ruber ruber [Mori 1987]

Application:
- medicine (HT-2 has hemorrhagic and lethal activity); Crotalus ruber ruber [Tu 2004]

Names used:
- Hemorrhagic toxin II; Crotalus ruber ruber [Tu 2004]
- HT-2; Crotalus ruber ruber [Tu 2004]
- red rattlesnake metalloendopeptidase; Crotalus ruber ruber [Tu 2004]

References:
[Takeya 1990] Takeya, H.; Onikura, A.; Nikai, T.; Sugihara, H.; Iwanaga, S. Primary structure of a hemorrhagic metalloproteinase, HT-2, isolated from the venom of Crotalus ruber ruber (1990), J. Biochem., 108, 711-719.
[Mori 1987] Mori, N.; Nikali, T.; Sugihara, H.; Tu, A.T. Biochemical characterization of hemorrhagic toxins with fibrinogenase activity isolated from Crotalus ruber ruber venom (1987), Arch. Biochem. Biophys., 253, 108-121.
[Tu 2004] Tu, A.T. Ruberlysin (2004), Handbook Of Proteolytic Enzymes(Barrett,A. J. ,Rawlings,N. D. ,Woessner,J. F. ,Eds. )Academic Press, 1, 682-683.